Glyoxylate cycle in Chelativorans sp. (strain BNC1)

Class: Carbohydrate metabolism

Sub-pathway: (S)-malate from isocitrate
Step 2 of 2: Malate synthase G, gene glcB (Meso_3915), UniProt Q11BE3, EC 2.3.3.9
  glyoxylate + acetyl-CoA + H2O = (S)-malate + CoA + H(+) [RHEA:18181]
  Cofactors: Mg(2+)
  Location: Cytoplasm
  Evidence for the pathway: by sequence model
